Il23r: innate immunity interactions
Curated in InnateDB. Organism: Mus musculus.

- Batf physically associates with Il23r promoter (physical association; Il23r DNA). chromatin immunoprecipitation array, T cell, spleen, PMID 22983707
- Irf4 physically associates with Il23r promoter (physical association; Il23r DNA). chromatin immunoprecipitation array, T cell, spleen, PMID 22983707
- Stat3 physically associates with Il23r gene (physical association; Il23r DNA). chromatin immunoprecipitation array, T-helper 17 cell, spleen, PMID 20493732